# SKIV2L2 protein (gene SKIV2L2, UniProt A6H714, BMDBP01717)

Organism: Bos taurus
Type: enzyme
General function: Replication, recombination and repair

## Associated metabolites
trans-Aconitic acid